Curated chemical-gene interactions, Comparative Toxicogenomics Database
Organism: Homo

Interactions in context:
- Acetylcysteine inhibits the reaction [the compound promotes the reaction [Bortezomib results in increased phosphorylation of H2AX protein]] (PMID 16033843)
- alpha-Tocopherol inhibits the reaction [the compound promotes the reaction [Bortezomib results in increased phosphorylation of H2AX protein]] (PMID 16033843)
- the compound promotes the reaction [Bortezomib results in increased phosphorylation of H2AX protein] (PMID 16033843)

Effects on cell and tissue processes:
- Acetylcysteine inhibits the reaction [the compound promotes the reaction [Bortezomib results in increased response to oxidative stress]], in Colon, Cell Line, Tumor (PMID 16033843)
- alpha-Tocopherol inhibits the reaction [the compound promotes the reaction [Bortezomib results in increased response to oxidative stress]], in Colon, Cell Line, Tumor (PMID 16033843)
- the compound promotes the reaction [Bortezomib results in increased response to oxidative stress], in Colon, Cell Line, Tumor (PMID 16033843)

Compound: Sulindac (MeSH D013467)
